Aminopropylcadaverine (cpd16379) in ModelSEED biochemistry

formula C8H24N3, charge 3, mass 162.0; SMILES [NH3+]CCCCC[NH2+]CCC[NH3+]; InChIKey QZBYOYPROVGOGE-UHFFFAOYSA-Q

Synonyms: N-(3-ammoniopropyl)pentane-1,5-diaminium; N-(3-azaniumylpropyl)pentane-1,5-diaminium; N-3-aminopropyl-1,5-diaminopentane; aminopropylcadaverine trication

KEGG C16565; MetaCyc CPD0-1065; ChEBI 64858; BiGG na15dap

Formed in:
- S-Adenosylmethioninamine + Cadaverine => H+ + 5-Methylthioadenosine + Aminopropylcadaverine (rxn12049, EC 2.5.1.16)
Consumed in:
- ATP + GSH + Aminopropylcadaverine => ADP + Phosphate + H+ + Glutathionylaminopropylcadaverine (rxn12044, EC 6.3.1.9)